EC 2.4.1.15, alpha,alpha-trehalose-phosphate synthase (UDP-forming) (SABIO-RK enzyme)
Other names: UDP-glucose:D-glucose-6-phosphate 1-alpha-D-glucosyltransferase; UDP-glucose---glucose-phosphate glucosyltransferase; trehalosephosphate-UDP glucosyltransferase; UDP-glucose-glucose-phosphate glucosyltransferase; alpha,alpha-trehalose phosphate synthase (UDP-forming); phosphotrehalose-uridine diphosphate transglucosylase; trehalose 6-phosphate synthase; trehalose 6-phosphate synthetase; trehalose phosphate synthase; trehalose phosphate synthetase; trehalose phosphate-uridine diphosphate glucosyltransferase; trehalose-P synthetase; transglucosylase; uridine diphosphoglucose phosphate glucosyltransferase
Class: Transferases > Glycosyltransferases > Hexosyltransferases

Reactions measured:
- D-Glucose 6-phosphate + UDPglucose <-> UDP + Trehalose 6-phosphate
- alpha-D-Glucose 6-phosphate + UDPglucose <-> UDP + Trehalose 6-phosphate